(S)-2-haloacid dehalogenase
EC 3.8.1.2
Class: Hydrolases > Acting on halide bonds > In carbon-halide compounds
Systematic name: (S)-2-haloacid halidohydrolase
Also called: 2-haloacid dehalogenase[ambiguous]; 2-haloacid halidohydrolase [ambiguous][ambiguous]; 2-haloalkanoic acid dehalogenase; 2-haloalkanoid acid halidohydrolase; 2-halocarboxylic acid dehalogenase II; DL-2-haloacid dehalogenase[ambiguous]; L-2-haloacid dehalogenase; L-DEX

Reaction:
  (S)-2-haloacid + H2O = (R)-2-hydroxyacid + halide

Reactions in KEGG:
  (S)-2-Haloacid + H2O <=> (R)-2-Hydroxyacid + Halide (R03830)
  Chloroacetic acid + H2O <=> Glycolate + Hydrochloric acid (R05287)

Substrates:
  (S)-2-haloacid; H2O

Products:
  (R)-2-hydroxyacid; halide

Pathways:
  Chlorocyclohexane and chlorobenzene degradation (map00361)
  Chloroalkane and chloroalkene degradation (map00625)
  Metabolic pathways (map01100)
  Microbial metabolism in diverse environments (map01120)

Comment:
  Acts on acids of short chain lengths, C2 to C4, with inversion of configuration at C-2. [See also EC 3.8.1.9 (R)-2-haloacid dehalogenase, EC 3.8.1.10 2-haloacid dehalogenase (configuration-inverting) and EC 3.8.1.11 2-haloacid dehalogenase (configuration-retaining)]

Orthologs:
  2-haloacid dehalogenase (K01560)

History:
  EC 3.8.1.2 created 1972, modified 2003

References:
  Goldman P et al. Carbon-halogen bond cleavage. 3. Studies on bacterial halidohrolases. J Biol Chem 243:428-34 (1968) PMID:5635785
  Motosugi M et al. Preparation and properties of 2-halo acid dehalogenase from Pseudomonas putida. Agric Biol Chem 46:837-838 (1982)
  Klages U et al. 2-Haloacid dehalogenase from a 4-chlorobenzoate-degrading Pseudomonas spec. CBS 3. Hoppe Seylers Z Physiol Chem 364:529-35 (1983) PMID:6873881
  Diez A et al. Improved catalytic performance of a 2-haloacid dehalogenase from Azotobacter sp. by ion-exchange immobilisation. Biochem Biophys Res Commun 220:828-33 (1996) PMID:8607850
  Morsberger FM et al. Purification and characterization of 2-halocarboxylic acid dehalogenase II from Pseudomonas spec. CBS 3. Biol Chem Hoppe Seyler 372:915-22 (1991) PMID:1772590
  Kohler R et al. Characteristics and DNA-sequence of a cryptic haloalkanoic acid dehalogenase from Agrobacterium tumefaciens RS5. Curr Microbiol 36:96-101 (1998) PMID:9425247
  Motosugi K et al. Bacterial assimilation of D- and L-2-chloropropionates and occurrence of a new dehalogenase. Arch Microbiol 131:179-83 (1982) PMID:7103659
  Kurihara T et al. Bacterial 2-haloacid dehalogenases: structures and reaction mechanisms. J Mol Catal, B Enzym 10:57-65 (2000)
  Soda K et al. Bacterial 2-haloacid dehalogenases: Structures and catalytic properties. Pure Appl Chem 68:2097-2103 (1996)
